The Putative Beta Barrel Porin-7 (BBP7) Family (TC 9.B.163)

Transporter Classification Database family. Class 9: Incompletely Characterized Transport Systems; subclass 9.B: Putative transport proteins.

The BBP7 family was identified as a probable outer membrane porin using the BOMP program which predicted several proteins in Planctomycetes to be porins. Homologues exist largely within the Planctomycetes, but some have been found in the Chlamydiae and the proteobacteria. They seem to be most widespread in the Planctomycetes. These homologues seem to possess domains that are rich in glycine, alanine and proline residues. TC Blast searches bring up other glycine-rich or alanine/proline-rich proteins that are probably not homologous.